Pathway figure: The action PI3K/Akt/mTOR pathway inhibitors in CSC
Paper: PI3K/Akt/mTOR signaling pathway in cancer stem cells: from basic research to clinical application. Pu Xia, et al. Am J Cancer Res. 2015;5(5):1602-1609. PMC4497429, F2

Caption: Schematic representation of the action PI3K/Akt/mTOR pathway inhibitors in CSC.
